6'''-hydroxyneomycin C oxidase
Rhea reaction RHEA:34047

Enzyme classification: EC 1.1.3.44, 6'''-hydroxyneomycin C oxidase
Equation: 6'''-deamino-6'''-hydroxyneomycin C + O2 = 6'''-deamino-6'''-oxoneomycin C + H2O2
Left side:
- 6'''-deamino-6'''-hydroxyneomycin C [6'''-hydroxyneomycin C(5+)]: CHEBI:65031; formula C23H50N5O14, charge 5; SMILES [NH3+]C[C@H]1O[C@H](O[C@H]2[C@H](O[C@@H]3O[C@H](CO)[C@@H](O[C@H]4O[C@H](CO)[C@@H](O)[C@H](O)[C@H]4[NH3+])[C@H]3O)[C@@H](O)[C@H]([NH3+])C[C@@H]2[NH3+])[C@H]([NH3+])[C@@H](O)[C@@H]1O
- O2 [dioxygen]: CHEBI:15379; formula O2, charge 0; SMILES O=O
Right side:
- 6'''-deamino-6'''-oxoneomycin C [6'''-oxoneomycin C(5+)]: CHEBI:65068; formula C23H48N5O14, charge 5; SMILES [NH3+]C[C@H]1O[C@H](O[C@H]2[C@H](O[C@@H]3O[C@H](CO)[C@@H](O[C@H]4O[C@H](C=O)[C@@H](O)[C@H](O)[C@H]4[NH3+])[C@H]3O)[C@@H](O)[C@H]([NH3+])C[C@@H]2[NH3+])[C@H]([NH3+])[C@@H](O)[C@@H]1O
- H2O2 [hydrogen peroxide]: CHEBI:16240; formula H2O2, charge 0; SMILES OO
Reaction SMILES (left to right): [NH3+]C[C@H]1O[C@H](O[C@H]2[C@H](O[C@@H]3O[C@H](CO)[C@@H](O[C@H]4O[C@H](CO)[C@@H](O)[C@H](O)[C@H]4[NH3+])[C@H]3O)[C@@H](O)[C@H]([NH3+])C[C@@H]2[NH3+])[C@H]([NH3+])[C@@H](O)[C@@H]1O.O=O>>[NH3+]C[C@H]1O[C@H](O[C@H]2[C@H](O[C@@H]3O[C@H](CO)[C@@H](O[C@H]4O[C@H](C=O)[C@@H](O)[C@H](O)[C@H]4[NH3+])[C@H]3O)[C@@H](O)[C@H]([NH3+])C[C@@H]2[NH3+])[C@H]([NH3+])[C@@H](O)[C@@H]1O.[H]OO[H]
Status: approved, chemically balanced.
Cross-references: MetaCyc RXN-13174; KEGG R08902

Enzymes curated in Swiss-Prot (1 proteins, 1 organisms):
- Streptomyces fradiae (Streptomyces roseoflavus): neoG, Paromamine 6'-oxidase (Q53U15; experimental; PMID:17206729, PMID:21689223)

Literature: PMID:21689223, PMID:17206729
